Pathway: Carbohydrate degradation
Organism: Treponema pallidum (strain DSM 117211 / Nichols)

Class: Carbohydrate degradation

Member: Ribulose-phosphate 3-epimerase, gene rpe (TP_0945), UniProt O66107, EC 5.1.3.1
  D-ribulose 5-phosphate = D-xylulose 5-phosphate [RHEA:13677]
  Cofactors: a divalent metal cation
  Function: Catalyzes the reversible epimerization of D-ribulose 5-phosphate to D-xylulose 5-phosphate.
  Evidence for the pathway: by sequence model
